Lipoprotein biosynthesis (diacylglyceryl transfer) in Campylobacter jejuni (strain RM1221)

Class: Protein modification

Member: Phosphatidylglycerol--prolipoprotein diacylglyceryl transferase, gene lgt (CJE0456), UniProt Q5HW60, EC 2.5.1.145
  L-cysteinyl-[prolipoprotein] + a 1,2-diacyl-sn-glycero-3-phospho-(1'-sn-glycerol) = an S-1,2-diacyl-sn-glyceryl-L-cysteinyl-[prolipoprotein] + sn-glycerol 1-phosphate + H(+) [RHEA:56712]
  Location: Cell inner membrane; Multi-pass membrane protein
  Function: Catalyzes the transfer of the diacylglyceryl group from phosphatidylglycerol to the sulfhydryl group of the N-terminal cysteine of a prolipoprotein, the first step in the formation of mature lipoproteins.
  Evidence for the pathway: by sequence model
